# class c glutamate amino acid gabab
Organism: Homo sapiens
Source: GPCRdb, functional category of intercellular communication
Parent category: receptor

Members (2):
1. GABBR1, GABBR2